# NUM1, Num1p (Saccharomyces cerevisiae S288c)

Lipid-related gene in the LIPID MAPS Proteome Database (LMP006887). Gene ID 851727. UniProt Q00402.

Synonyms: PAC12
Function: Controls nuclear migration. NUM1 specifically controls the interaction of the bud neck cytoskeleton with the pre- divisional G2 nucleus. Functions in dynein-anchoring. During late anaphase forms dynein-interacting cortical microtubule capture sites at both cellular poles. This leads to dynein-dependent sliding of the microtubules in the bud. {ECO:0000269 PubMed:11121446, ECO:0000269 PubMed:11266443, ECO:0000269 PubMed:1745235, ECO:0000269 PubMed:7490278}.
Similarity: Contains 1 PH domain. {ECO:0000255 PROSITE- ProRule:PRU00145}.
Subcellular Location: Bud tip {ECO:0000269 PubMed:11121446, ECO:0000269 PubMed:11266443, ECO:0000269 PubMed:7490278}.
Subunit: Interacts with PAC11 when DYN1 is present, and TUB3
Subunit: Interacts with PAC11 when DYN1 is present, and TUB3. {ECO:0000269 PubMed:11266443}.
GO function: phospholipid binding (IEA); tubulin binding (IPI)
GO process: cortical protein anchoring (IEA); microtubule cytoskeleton organization (IMP); mitochondrial fission (IMP); mitochondrion inheritance (IGI); mitochondrion localization (IMP); nuclear migration along microtubule (IMP)
GO component: cell cortex (IDA); cellular bud tip (IDA); endoplasmic reticulum (IDA)
Domains: PH_dom-Mcp5-type; Pleckstrin homology domain